Organism: Mus musculus
Source: miRTarBase
Content: experimentally tested microRNA to target interactions; genes are those of the organism named

Weak evidence from HITS-CLIP, PMID 21258322 (14):
- Zmynd12 (zinc finger, MYND domain containing 12)
- Dennd5b (DENN domain containing 5B)
- Pigv (phosphatidylinositol glycan anchor biosynthesis, class V)
- Nif3l1 (Ngg1 interacting factor 3-like 1 (S. pombe))
- Lsm6 (LSM6 homolog, U6 small nuclear RNA and mRNA degradation associated)
- Rigi (RNA sensor RIG-I)
- Gjc3 (gap junction protein, gamma 3)
- H2-D1 (histocompatibility 2, D region locus 1)
- Vsig10 (V-set and immunoglobulin domain containing 10)
- Uba1y (ubiquitin-activating enzyme, Chr Y)
- Thap2 (THAP domain containing, apoptosis associated protein 2)
- Ulk1 (unc-51 like kinase 1)
- Mkrn2os (makorin, ring finger protein 2, opposite strand)
- Nucleolin (nucleolin multifunctional protein)

microRNA: mmu-miR-3058-5p
